Organism: Escherichia coli K-12 MG1655
Source: ECMDB

Proteins
ATP-binding protein phnN (phnN, b4094, P16690); Phosphopentomutase (deoB, b4383, P0A6K6); Ribose-phosphate pyrophosphokinase (prs, b1207, P0A717)

Metabolites
ADP; Adenosine monophosphate; Adenosine triphosphate; D-Ribose-5-phosphate; Hydrogen ion; Magnesium; Phosphate; Phosphoribosyl pyrophosphate; Ribose 1,5-bisphosphate; Ribose-1-phosphate

Reactions of these enzymes among the pathway's metabolites
1. Ribose 1,5-bisphosphate + Adenosine triphosphate => Adenosine diphosphate + Phosphoribosyl pyrophosphate + ADP; enzyme: ATP-binding protein phnN (phnN)
2. Ribose 1,5-bisphosphate + Adenosine triphosphate => Adenosine diphosphate + Phosphoribosyl pyrophosphate; enzyme: ATP-binding protein phnN (phnN)
3. Ribose-1-phosphate => D-Ribose-5-phosphate (PMID 22102590); enzyme: Phosphopentomutase (deoB)

Pathway: PRPP Biosynthesis (PW000909)